Organism: Homo sapiens
Source: PhosphoSitePlus regulatory sites

Modified sites with a known effect (3):
- S516 phosphorylation: VFREHQRsGSYHVRE | function: intracellular localization | PMID 11784723
- S518 phosphorylation: REHQRSGsYHVREES | function: activity, induced; intracellular localization | note: S518A mutation blocked interleukin-2 secretion, aggregation, and cell spreading | PMID 11784723; 9268366
- S525 phosphorylation: SYHVREEsTYLPLTS | function: molecular association, regulation; intracellular localization | protein binding: NHERF (effect not reported) | PMID 11784723

Protein: ICAM3 (intercellular adhesion molecule 3)
Protein type: Cell adhesion; Immunoglobulin superfamily; Membrane protein, integral
UniProt: P32942
